INPP4A, inositol polyphosphate-4-phosphatase, type I, 107kDa (Macaca mulatta)
============================================================

Lipid-related gene in the LIPID MAPS Proteome Database (LMP014260). Gene ID 707986. UniProt F6W825.

Alternate names: type I inositol-3,4-bisphosphate 4-phosphatase;
Map Location: chromosome:13
KEGG pathways: Inositol phosphate metabolism; Inositol phosphate metabolism, Ins(1,3,4,5)P4 => Ins(1,3,4)P3 => myo-inositol; Metabolic pathways; Phosphatidylinositol signaling system
Domains: C2 domain